Insulin Resistance and Diabetes Mellitus in Alzheimer’s Disease
Insulin Resistance and Diabetes Mellitus in Alzheimer’s Disease. Jesús Burillo, et al. Cells. 2021 May;10(5):1236. PMC8157600, F2

Mechanisms involved in insulin and hIAPP cosecretion in pancreatic β-cell. The most important physiological stimulus of insulin secretion is glucose. Glucose is transported inside the cell thanks to GLUT2, entering the Krebs Cycle and glycolysis. These processes produced a higher ATP/ADP rate that inhibits ATP-dependent K+ channels, depolarizing the membrane. Changes in the potential of membrane open Ca2+ channels, introducing Ca2+ into the cell and promoting the release of the insulin into blood flow after glucose intake. Not only this pathway releases this hormone, but also an increment of AMPc via apetite’s hormones signaling and the activation of PKC, due to the adrenergic response. What is more important is that amylin or hIAPP is cosecreted in these insulin granules after its maturation in ER.
